# Beta-nerve growth factor (gene NGF, UniProt P01139, HMDBP13922); also called Beta-NGF

Organism: Mus musculus
Specific function: Nerve growth factor is important for the development and maintenance of the sympathetic and sensory nervous systems (PubMed:20036257). Extracellular ligand for the NTRK1 and NGFR receptors, activates cellular signaling cascades to regulate neuronal proliferation, differentiation and survival (PubMed:22649032). The immature NGF precursor (proNGF) functions as ligand for the heterodimeric receptor formed by SORCS2 and NGFR, and activates cellular signaling cascades that lead to inactivation of RAC1 and/or RAC2, reorganization of the actin cytoskeleton and neuronal growth cone collapse (PubMed:22155786). In contrast to mature NGF, the precursor form (proNGF) promotes neuronal apoptosis (in vitro) (PubMed:20036257). Inhibits metalloproteinase-dependent proteolysis of platelet glycoprotein VI (By similarity). Binds lysophosphatidylinositol and lysophosphatidylserine between the two chains of the homodimer (PubMed:22649032, PubMed:26144237). The lipid-bound form promotes histamine relase from mast cells, contrary to the lipid-free form (PubMed:22649032).
Domains: NGF (PF00243)

## Pathways
Apoptosis (map04210); Calcium signaling pathway (map04020); Cytokine-cytokine receptor interaction (map04060); Inflammatory mediator regulation of TRP channels (map04750); MAPK signaling pathway (map04010); Neurotrophin signaling pathway (map04722); PI3K-Akt signaling pathway (map04151); Rap1 signaling pathway (map04015); Ras signaling pathway (map04014)

## Associated metabolites
lysophosphatidylinositol

## Gene Ontology
Biological process: neuron apoptotic process; positive regulation of protein ubiquitination; adult locomotory behavior; memory; neuron projection morphogenesis; transmembrane receptor protein tyrosine kinase signaling pathway; positive regulation of ERK1 and ERK2 cascade; positive regulation of stem cell proliferation; neuron development; extrinsic apoptotic signaling pathway via death domain receptors; positive regulation of sequence-specific DNA binding transcription factor activity; negative regulation of neuron apoptotic process; positive regulation of neuron differentiation; positive regulation of axon extension; positive regulation of DNA binding; positive regulation of protein binding; positive regulation of protein phosphorylation; regulation of neuron differentiation; regulation of synaptic transmission; positive regulation of neuron projection development; positive regulation of Ras protein signal transduction; positive regulation of peptidyl-serine phosphorylation; sensory perception of pain; regulation of neurotransmitter secretion; positive regulation of protein autophosphorylation; positive regulation of neurotrophin TRK receptor signaling pathway; positive regulation of neuron maturation; negative regulation of type B pancreatic cell apoptotic process; positive regulation of collateral sprouting; nerve growth factor signaling pathway; activation of cysteine-type endopeptidase activity involved in apoptotic process; positive regulation of cell proliferation; regulation of release of sequestered calcium ion into cytosol; nerve development; positive regulation of cell growth; circadian rhythm; positive regulation of gene expression; peripheral nervous system development; neuron projection development; extrinsic apoptotic signaling pathway in absence of ligand
Cellular component: endosome lumen; neuron projection terminus; synaptic vesicle; axon; extracellular space; extracellular region; endoplasmic reticulum lumen; dendrite
Molecular function: cysteine-type endopeptidase activator activity involved in apoptotic process; death receptor agonist activity; lipid binding; nerve growth factor receptor binding; metalloendopeptidase inhibitor activity; transmembrane receptor protein tyrosine kinase activator activity; growth factor activity; enzyme inhibitor activity

## References
PMID 6688123, PMID 6327169, PMID 6336309, PMID 3670305, PMID 1284621, PMID 4566923, PMID 23785138, PMID 24908487, PMID 1956407, PMID 8201620, PMID 9351801, PMID 20036257, PMID 22649032, PMID 26144237